Pathway figure: The environmental and genetic factors that may explain the health disparity between Caucasian American and Asian American breast cancer and a potential link between obesity and breast cancer risk
Paper: Integrative comparison of mRNA expression patterns in breast cancers from Caucasian and Asian Americans with implications for precision medicine. Yanxia Shi, et al. Cancer Res. ;77(2):423-433. PMC5243181, F4

Caption: The environmental and genetic factors that may explain the health disparity between Caucasian American and Asian American breast cancer and a potential link between obesity and breast cancer risk. (1) Unhealthy diets cause higher AA (arachidonic acid) content in the body, which cause the activation or up-regulation of several pathways including AA metabolism, VEGF signaling, and PPAR signaling, which are related to cancer development and migration. (2) Known genetic variants in CYPs may cause the differential expression of these genes and different metabolic patterns of AA, which, in turn affect AA content and AA metabolism pathway. (3) A PPARγ variant exists in Chinese population that is associated with severe obesity. The variant may also exist in people in western countries. The variant may cause the differential regulation of PPAR signaling pathway in the two race groups. (4) Both estrogen production and metabolism are important for breast cancer risk and genetic differences between AS and CA population may affect the estrogen metabolism, which in turn, may have affected their breast cancer incidence rate.
